Reaction: 1-(11Z)-octadecenoyl,2-hexadecanoyl-sn-glycerol 3-phosphate + H2O = 1,2-Diacyl-sn-glycerol (1-(11Z)-octadecenoyl,2-hexadecanoyl, 18:1(11Z)/16:0) + phosphate
Not balanced or not checked.
Compounds:
- 1-(11Z)-octadecenoyl,2-hexadecanoyl-sn-glycerol 3-phosphate (MNXM145696; biggM:pa18111Z160)
- H2O (WATER; mnx:WATER), H2O, charge 0, SMILES [H]O[H]
- 1,2-Diacyl-sn-glycerol (1-(11Z)-octadecenoyl,2-hexadecanoyl, 18:1(11Z)/16:0) (MNXM147342; biggM:12dgr18111Z160)
- phosphate (MNXM9; chebi:43474), HO4P, charge -2, SMILES [H]OP(=O)([O-])[O-]

The same reaction in each source database:
- BiGG: 1,2-Diacyl-sn-glycerol (1-(11Z)-octadecenoyl,2-hexadecanoyl, 18:1(11Z)/16:0) + Phosphate = H2O H2O + 1-(11Z)-octadecenoyl,2-hexadecanoyl-sn-glycerol 3-phosphate
- ModelSEED: H2O + 1-(11Z)-octadecenoyl,2-hexadecanoyl-sn-glycerol 3-phosphate = Phosphate + 1,2-Diacyl-sn-glycerol (1-(11Z)-octadecenoyl,2-hexadecanoyl, 18:1(11Z)/16:0)

Names: Phosphatidate phosphatase (18:1(11Z)/16:0); phosphatidate phosphatase (18:1(11Z)/16:0); R_PAPA18111Z160h

Source identifiers: BiGG PAPA18111Z160h, ModelSEED rxn35002
MetaNetX MNXR102357
